Complement C4-B (C4B, UniProt P0C0L5)

Organism: Homo sapiens

Function
Non-enzymatic component of the C3 and C5 convertases and thus essential for the propagation of the classical complement pathway. Covalently binds to immunoglobulins and immune complexes and enhances the solubilization of immune aggregates and the clearance of IC through CR1 on erythrocytes. C4A isotype is responsible for effective binding to form amide bonds with immune aggregates or protein antigens, while C4B isotype catalyzes the transacylation of the thioester carbonyl group to form ester bonds with carbohydrate antigens.

Reactions it takes part in
Complement C4 => Complement C4-B + Complement component 4A 
Complement C2-A + Complement C4-B => C3C5 convertase (2)

Regulation
Complement C4-B activates (+) C3C5 convertase (2)